# Edn3
Organism: Mus musculus
Protein name: Endothelin-3

Receptors in cell-cell communication lists:
Ednrb (Endothelin receptor type B): listed by Baccin 2020, Cain 2020, CellChatDB v2, CellTalkDB, ConnectomeDB2025, Ding 2016, LIANA mouse consensus, NicheNet v1, OmniPath ligrecextra, Skelly 2018, Yuzwa 2016; EDN signalling; secreted signaling; KEGG: mmu04080; stimulation; secreted ligand; curators' verdict: correct; PMID 16381603, 11982704, 1713452, 2175397, 7524189, 8001160, 8086489, 8904635, 8440682, 15629009, 30413709, 7509919, 8460684
Ednra (Endothelin-1 receptor): listed by Baccin 2020, Cain 2020, CellChatDB v2, CellTalkDB, ConnectomeDB2025, LIANA mouse consensus, NicheNet v1, OmniPath ligrecextra, Skelly 2018, Yuzwa 2016; EDN signalling; secreted signaling; KEGG: mmu04080; inferred from the human pair; predicted; secreted ligand; curators' verdict: correct; PMID 16381603, 11982704, 8440682, 16189514, 15629009
Kel (Kell blood group glycoprotein homolog): listed by Baccin 2020, Cain 2020, CellTalkDB, LIANA mouse consensus, OmniPath ligrecextra, Skelly 2018; secreted ligand; curators' verdict: correct; PMID 10438732
Adra1a (Alpha-1A adrenergic receptor): listed by NicheNet v1; predicted
Adra1b (Alpha-1B adrenergic receptor): listed by NicheNet v1; predicted
Adra1d (Alpha-1D adrenergic receptor): listed by NicheNet v1; predicted
Agtr1a (Type-1 angiotensin II receptor A): listed by NicheNet v1; predicted
Avpr1a (Vasopressin V1a receptor): listed by NicheNet v1; predicted
Avpr1b (Vasopressin V1b receptor): listed by NicheNet v1; predicted
Bdkrb1 (B1 bradykinin receptor): listed by NicheNet v1; predicted
Bdkrb2 (B2 bradykinin receptor): listed by NicheNet v1; predicted
Casr (Extracellular calcium-sensing receptor): listed by NicheNet v1; predicted
Cckar (Cholecystokinin receptor type A): listed by NicheNet v1; predicted
Cckbr (Gastrin/cholecystokinin type B receptor): listed by NicheNet v1; predicted
Chrm1 (Muscarinic acetylcholine receptor M1): listed by NicheNet v1; predicted
Chrm3 (Muscarinic acetylcholine receptor M3): listed by NicheNet v1; predicted
Chrm5 (Muscarinic acetylcholine receptor M5): listed by NicheNet v1; predicted
Cysltr1 (Cysteinyl leukotriene receptor 1): listed by NicheNet v1; predicted
Cysltr2 (Cysteinyl leukotriene receptor 2): listed by NicheNet v1; predicted
F2r (Proteinase-activated receptor 1): listed by NicheNet v1; predicted
F2rl1 (Proteinase-activated receptor 2): listed by NicheNet v1; predicted
F2rl2 (Proteinase-activated receptor 3): listed by NicheNet v1; predicted
F2rl3 (Proteinase-activated receptor 4): listed by NicheNet v1; predicted
Ffar1 (Free fatty acid receptor 1): listed by NicheNet v1; predicted
Ffar2 (Free fatty acid receptor 2): listed by NicheNet v1; predicted
Ffar3 (Free fatty acid receptor 3): listed by NicheNet v1; predicted
Fpr2 (Formyl peptide receptor 2): listed by NicheNet v1; predicted
Gcgr (Glucagon receptor): listed by NicheNet v1; predicted
Ghsr (Growth hormone secretagogue receptor type 1): listed by NicheNet v1; predicted
Gnrhr (Gonadotropin-releasing hormone receptor): listed by NicheNet v1; predicted
Gpr132 (Probable G protein-coupled receptor 132): listed by NicheNet v1; predicted
Gpr17 (Uracil nucleotide/cysteinyl leukotriene receptor): listed by NicheNet v1; predicted
Gpr4 (G protein-coupled receptor 4): listed by NicheNet v1; predicted
Gpr65 (G protein-coupled receptor 65): listed by NicheNet v1; predicted
Gpr68 (G protein-coupled receptor 68): listed by NicheNet v1; predicted
Gprc6a (G protein-coupled receptor family C group 6 member A): listed by NicheNet v1; predicted
Grm1 (Metabotropic glutamate receptor 1): listed by NicheNet v1; predicted
Grm5 (Metabotropic glutamate receptor 5): listed by NicheNet v1; predicted
Grpr (Gastrin-releasing peptide receptor): listed by NicheNet v1; predicted
Hcrtr1 (Orexin/Hypocretin receptor type 1): listed by NicheNet v1; predicted
Hcrtr2 (Orexin receptor type 2): listed by NicheNet v1; predicted
Hrh1 (Histamine H1 receptor): listed by NicheNet v1; predicted
Htr2a (5-hydroxytryptamine receptor 2A): listed by NicheNet v1; predicted
Htr2b (5-hydroxytryptamine receptor 2B): listed by NicheNet v1; predicted
Htr2c (5-hydroxytryptamine receptor 2C): listed by NicheNet v1; predicted
Kiss1r (KiSS-1 receptor): listed by NicheNet v1; predicted
Lpar1 (Lysophosphatidic acid receptor 1): listed by NicheNet v1; predicted
Lpar2 (Lysophosphatidic acid receptor 2): listed by NicheNet v1; predicted
Lpar3 (Lysophosphatidic acid receptor 3): listed by NicheNet v1; predicted
Lpar4 (Lysophosphatidic acid receptor 4): listed by NicheNet v1; predicted
Lpar5 (Lysophosphatidic acid receptor 5): listed by NicheNet v1; predicted
Lpar6 (Lysophosphatidic acid receptor 6): listed by NicheNet v1; predicted
Ltb4r1: listed by NicheNet v1; predicted
Ltb4r2 (Leukotriene B4 receptor 2): listed by NicheNet v1; predicted
Mchr1 (Melanin-concentrating hormone receptor 1): listed by NicheNet v1; predicted
Nmbr (Neuromedin-B receptor): listed by NicheNet v1; predicted
Nmur1 (Neuromedin-U receptor 1): listed by NicheNet v1; predicted
Nmur2 (Neuromedin-U receptor 2): listed by NicheNet v1; predicted
Npffr1: listed by NicheNet v1; predicted
Npffr2 (Neuropeptide FF receptor 2): listed by NicheNet v1; predicted
Npsr1 (Neuropeptide S receptor): listed by NicheNet v1; predicted
Ntsr1 (Neurotensin receptor type 1): listed by NicheNet v1; predicted
Ntsr2 (Neurotensin receptor type 2): listed by NicheNet v1; predicted
Opn4 (Melanopsin): listed by NicheNet v1; predicted
Oxtr (Oxytocin receptor): listed by NicheNet v1; predicted
P2ry1 (P2Y purinoceptor 1): listed by NicheNet v1; predicted
P2ry10 (Putative P2Y purinoceptor 10): listed by NicheNet v1; predicted
P2ry2 (P2Y purinoceptor 2): listed by NicheNet v1; predicted
P2ry6 (P2Y purinoceptor 6): listed by NicheNet v1; predicted
Prokr1 (Prokineticin receptor 1): listed by NicheNet v1; predicted
Prokr2 (Prokineticin receptor 2): listed by NicheNet v1; predicted
Ptafr (Platelet-activating factor receptor): listed by NicheNet v1; predicted
Ptger1 (Prostaglandin E2 receptor EP1 subtype): listed by NicheNet v1; predicted
Ptgfr (Prostaglandin F2-alpha receptor): listed by NicheNet v1; predicted
Qrfpr (Pyroglutamylated RF-amide peptide receptor): listed by NicheNet v1; predicted
Tacr1 (Substance-P receptor): listed by NicheNet v1; predicted
Tacr2 (Substance-K receptor): listed by NicheNet v1; predicted
Tacr3 (Neuromedin-K receptor): listed by NicheNet v1; predicted
Tbxa2r (Thromboxane A2 receptor): listed by NicheNet v1; predicted
Trhr (Thyrotropin-releasing hormone receptor): listed by NicheNet v1; predicted
Uts2r (Urotensin-2 receptor): listed by NicheNet v1; predicted
Xcr1 (Chemokine XC receptor 1): listed by NicheNet v1; predicted